mannose PTS system EIIA component
KEGG ortholog K02793
Symbol: manXa
EC: 2.7.1.191

Reactions catalysed
- Protein N(pi)-phospho-L-histidine + D-Mannose <=> Protein histidine + D-Mannose 6-phosphate (R02630)

Pathways
- Fructose and mannose metabolism (map00051)
- Amino sugar and nucleotide sugar metabolism (map00520)
- Metabolic pathways (map01100)
- Phosphotransferase system (PTS) (map02060)

Functional classification
- KEGG Orthology (KO) > Brite Hierarchies > Protein families: signaling and cellular processes > Transporters
- Enzymes > 2. Transferases > 2.7  Transferring phosphorus-containing groups > 2.7.1  Phosphotransferases with an alcohol group as acceptor > 2.7.1.191  protein-Npi-phosphohistidine---D-mannose phosphotransferase
- Transporters > Phosphotransferase system (PTS) > Enzyme II > Mannose-specific II component

Cross-references
- COG: COG2893
- GO: 0022870
- TC: 4.A.6.1
